One subsystem of Curated model of A. baumannii ATCC 19606 (BioModels MODEL2406250008), a genome-scale metabolic model of Acinetobacter baumannii ATCC 19606 = CIP 70.34 = JCM 6841: 509 reactions and 482 genes (part 2 of 4).

128. Acetyl-CoA:L-serine O-acetyltransferase, EC 2.3.1.30
   L-Serine + Acetyl-CoA → CoA + O-Acetyl-L-serine  (cytoplasm)
   Genes: PROKKA_03214 or PROKKA_03269

129. O3-acetyl-L-serine:hydrogen-sulfide 2-amino-2-carboxyethyltransferase, EC 2.5.1.47, 2.5.1.65
   O-Acetyl-L-serine + Hydrogen sulfide → L-Cysteine + Acetate  (cytoplasm)
   Genes: PROKKA_00566 or PROKKA_00932

130. L-Cysteine hydrogen-sulfide-lyase (deaminating, EC 4.4.1.1, 4.4.1.8
   L-Cysteine + H2O → Hydrogen sulfide + Pyruvate + Ammonia  (cytoplasm)
   Genes: PROKKA_01559

131. O4-succinyl-L-homoserine:hydrogen sulfide S-(3-amino-3-carboxypropyl)transferase, EC 2.5.1.48, 2.5.1.-
   O-Succinyl-L-homoserine + Hydrogen sulfide ⇌ L-Homocysteine + Succinate  (cytoplasm)
   Genes: PROKKA_02990

132. Succinate:CoA ligase (ADP-forming), EC 6.2.1.5
   ADP + Orthophosphate + Succinyl-CoA ⇌ ATP + Succinate + CoA  (cytoplasm)
   Genes: PROKKA_01888 and PROKKA_01889

133. Succinyl-CoA:3-oxoadipate CoA-transferase, EC 2.8.3.6
   Succinyl-CoA + 3-Oxoadipate ⇌ Succinate + 3-Oxoadipyl-CoA  (cytoplasm)
   Genes: PROKKA_03731 and PROKKA_02783 and PROKKA_02740 and PROKKA_02741 and PROKKA_02784 and PROKKA_03732

134. 5-Methyltetrahydropteroyltri-L-glutamate:L-homocysteine S-methyltransferase, EC 2.1.1.14
   5-Methyltetrahydropteroyltri-L-glutamate + L-Homocysteine → Tetrahydropteroyltri-L-glutamate + L-Methionine  (cytoplasm)
   Genes: PROKKA_00463

135. (R)-4'-Phosphopantothenate:L-cysteine ligase, EC 6.3.2.5
   D-4'-Phosphopantothenate + CTP + L-Cysteine → CMP + Diphosphate + (R)-4'-Phosphopantothenoyl-L-cysteine  (cytoplasm)
   Genes: PROKKA_01772

136. N-[(R)-4'-Phosphopantothenoyl]-L-cysteine carboxy-lyase, EC 4.1.1.36
   (R)-4'-Phosphopantothenoyl-L-cysteine → CO2 + Pantetheine 4'-phosphate  (cytoplasm)
   Genes: PROKKA_01772

137. ATP:pantetheine-4'-phosphate adenylyltransferase, EC 2.7.7.3
   Pantetheine 4'-phosphate + ATP → Diphosphate + Dephospho-CoA  (cytoplasm)
   Genes: PROKKA_00074

138. ATP:dephospho-CoA 3'-phosphotransferase, EC 2.7.1.24
   Dephospho-CoA + ATP → ADP + CoA  (cytoplasm)
   Genes: PROKKA_00800

139. L-serine hydro-lyase (adding indole, EC 4.2.1.20, 4.2.1.122
   L-Serine + Indole → L-Tryptophan + H2O  (cytoplasm)
   Genes: PROKKA_01728 or PROKKA_01723

140. CDP-diacylglycerol:L-serine 3-phosphatidyltransferase, EC 2.7.8.8
   CDP-diacylglycerol + L-Serine ⇌ CMP + Phosphatidylserine  (cytoplasm)
   Genes: PROKKA_01628

141. Phsophatidyl-L-serine carboxy-lyase, EC 4.1.1.65
   Phosphatidylserine → Phosphatidylethanolamine + CO2  (cytoplasm)
   Genes: PROKKA_01277

142. L-serine hydro-lyase [adding 1-C-(indol-3-yl)glycerol 3-phosphate, EC 4.2.1.20
   Indoleglycerol phosphate + L-Serine → D-Glyceraldehyde 3-phosphate + L-Tryptophan + H2O  (cytoplasm)
   Genes: PROKKA_01728 or PROKKA_01723

143. D-glyceraldehyde 3-phosphate:NADP+ oxidoreductase, EC 1.2.1.9
   H2O + NADP+ + D-Glyceraldehyde 3-phosphate → NADPH + H+ + 3-Phospho-D-glycerate  (cytoplasm)
   Genes: PROKKA_00629

144. ATP:3-phospho-D-glycerate 1-phosphotransferase, EC 2.7.2.3
   3-Phospho-D-glyceroyl phosphate + ADP ⇌ 3-Phospho-D-glycerate + ATP  (cytoplasm)
   Genes: PROKKA_03114

145. 3-Phospho-D-glycerate:NAD+ 2-oxidoreductase, EC 1.1.1.95
   3-Phospho-D-glycerate + NAD+ → NADH + 3-Phosphonooxypyruvate + H+  (cytoplasm)
   Genes: PROKKA_01492

146. D-phosphoglycerate 2,3-phosphomutase, EC 5.4.2.11, 5.4.2.12
   3-Phospho-D-glycerate ⇌ 2-Phospho-D-glycerate  (cytoplasm)
   Genes: PROKKA_00892

147. D-glyceraldehyde-3-phosphate:NAD+ oxidoreductase (phosphorylating), EC 1.2.1.12, 1.2.1.59
   D-Glyceraldehyde 3-phosphate + Orthophosphate + NAD+ ⇌ NADH + 3-Phospho-D-glyceroyl phosphate + H+  (cytoplasm)
   Genes: PROKKA_02069 or PROKKA_03429

148. D-glyceraldehyde-3-phosphate aldose-ketose-isomerase, EC 5.3.1.1
   Glycerone phosphate ⇌ D-Glyceraldehyde 3-phosphate  (cytoplasm)
   Genes: PROKKA_00796

149. beta-D-fructose-1,6-bisphosphate D-glyceraldehyde-3-phosphate-lyase (glycerone-phosphate-forming), EC 4.1.2.13
   beta-D-Fructose 1,6-bisphosphate ⇌ D-Glyceraldehyde 3-phosphate + Glycerone phosphate  (cytoplasm)
   Genes: PROKKA_03112

150. glycerone phosphate:iminosuccinate alkyltransferase (cyclizing), EC 2.5.1.72
   Iminoaspartate + Glycerone phosphate → Quinolinate + Orthophosphate + 2 H2O  (cytoplasm)
   Genes: PROKKA_00485

151. Nicotinate-nucleotide:pyrophosphate phosphoribosyltransferase (carboxylating), EC 2.4.2.19
   Quinolinate + 5-Phospho-alpha-D-ribose 1-diphosphate → Nicotinate D-ribonucleotide + CO2 + Diphosphate  (cytoplasm)
   Genes: PROKKA_01062

152. ATP:nicotinamide-nucleotide adenylyltransferase, EC 2.7.7.1, 2.7.7.18
   Nicotinate D-ribonucleotide + ATP → Diphosphate + Deamino-NAD+  (cytoplasm)
   Genes: PROKKA_02024 or PROKKA_02024

153. Nicotinate-nucleotide:dimethylbenzimidazole phospho-D-ribosyltransferase, EC 2.4.2.21
   Nicotinate D-ribonucleotide + Dimethylbenzimidazole → Nicotinate + N1-(5-Phospho-alpha-D-ribosyl)-5,6-dimethylbenzimidazole  (cytoplasm)
   Genes: PROKKA_03018

154. 5-phospho-alpha-D-ribose 1-diphosphate:nicotinate ligase (ADP, diphosphate-forming), EC 6.3.4.21
   ATP + 2 H2O + Nicotinate + 5-Phospho-alpha-D-ribose 1-diphosphate → Nicotinate D-ribonucleotide + Diphosphate + ADP + Orthophosphate  (cytoplasm)
   Genes: PROKKA_01279

155. N1-(5-Phospho-alpha-D-ribosyl)-5,6-dimethylbenzimidazole + H2O REVERSIBLE_RXN_SIGN alpha-Ribazole + Orthophosphate N1-(5-Phospho-alpha-D-ribosyl)-5,6-dimethylbenzimidazole + H2O, EC 3.1.3.73
   H2O + N1-(5-Phospho-alpha-D-ribosyl)-5,6-dimethylbenzimidazole ⇌ Orthophosphate + alpha-Ribazole  (cytoplasm)
   Genes: PROKKA_03017

156. adenosylcobinamide-GDP ribazoletransferase, EC 2.7.8.26
   Adenosine-GDP-cobinamide + alpha-Ribazole → Cobamide coenzyme + GMP  (cytoplasm)
   Genes: PROKKA_03015

157. ATP:GMP phosphotransferase, EC 2.7.4.8
   GMP + ATP → GDP + ADP  (cytoplasm)
   Genes: PROKKA_01472

158. guanosine 5'-monophosphate phosphohydrolase, EC 3.1.3.5
   GMP + H2O → Guanosine + Orthophosphate  (cytoplasm)
   Genes: PROKKA_02917 or PROKKA_02138 or PROKKA_02874

159. GMP:diphosphate 5-phospho-alpha-D-ribosyltransferase, EC 2.4.2.7, 2.4.2.8, 2.4.2.22
   Diphosphate + GMP ⇌ 5-Phospho-alpha-D-ribose 1-diphosphate + Guanine  (cytoplasm)
   Genes: PROKKA_01614

160. UMP:diphosphate phospho-alpha-D-ribosyltransferase, EC 2.4.2.9
   Uracil + 5-Phospho-alpha-D-ribose 1-diphosphate → UMP + Diphosphate  (cytoplasm)
   Genes: PROKKA_00431

161. ATP:UMP phosphotransferase, EC 2.7.4.4, 2.7.4.14, 2.7.4.22
   ATP + UMP → ADP + UDP  (cytoplasm)
   Genes: PROKKA_03086 or PROKKA_02648

162. 1-(5-phospho-D-ribosyl)-ATP:diphosphate phospho-alpha-D-ribosyl-transferase, EC 2.4.2.17
   5-Phospho-alpha-D-ribose 1-diphosphate + ATP → Diphosphate + 1-(5-Phospho-D-ribosyl)-ATP  (cytoplasm)
   Genes: PROKKA_03430 or PROKKA_00512

163. Phosphoribosyl-ATP pyrophosphohydrolase, EC 3.6.1.31
   1-(5-Phospho-D-ribosyl)-ATP + H2O → Diphosphate + Phosphoribosyl-AMP  (cytoplasm)
   Genes: PROKKA_00780

164. 1-(5-phospho-D-ribosyl)-AMP 1,6-hydrolase, EC 3.5.4.19
   Phosphoribosyl-AMP + H2O → 5-(5-Phospho-D-ribosylaminoformimino)-1-(5-phosphoribosyl)-imidazole-4-carboxamide  (cytoplasm)
   Genes: PROKKA_00780

165. N-(5'-phospho-D-ribosylformimino)-5-amino-1- (5''-phospho-D-ribosyl)-4-imidazolecarboxamide ketol-isomerase, EC 5.3.1.16
   5-(5-Phospho-D-ribosylaminoformimino)-1-(5-phosphoribosyl)-imidazole-4-carboxamide → N-(5'-Phospho-D-1'-ribulosylformimino)-5-amino-1-(5''-phospho-D-ribosyl)-4-imidazolecarboxamide  (cytoplasm)
   Genes: PROKKA_01405

166. imidazole glycerol phosphate synthase OR glutamine amidotransferase, EC 2.4.2.-, 4.1.3.-
   N-(5'-Phospho-D-1'-ribulosylformimino)-5-amino-1-(5''-phospho-D-ribosyl)-4-imidazolecarboxamide + L-Glutamine → L-Glutamate + 1-(5'-Phosphoribosyl)-5-amino-4-imidazolecarboxamide + D-erythro-1-(Imidazol-4-yl)glycerol 3-phosphate  (cytoplasm)
   Genes: PROKKA_01399 or PROKKA_01408

167. L-glutamate:tRNA(Glu) ligase (AMP-forming), EC 6.1.1.17, 6.1.1.24
   tRNA(Glu) + L-Glutamate + ATP → L-Glutamyl-tRNA(Glu) + Diphosphate + AMP  (cytoplasm)
   Genes: PROKKA_01437

168. L-2,4-diaminobutyrate:2-oxoglutarate 4-aminotransferase, EC 2.6.1.76, 2.6.1.-
   L-Glutamate + L-Aspartate 4-semialdehyde → 2-Oxoglutarate + L-2,4-Diaminobutanoate  (cytoplasm)
   Genes: PROKKA_02117

169. D-erythro-1-(Imidazol-4-yl)glycerol 3-phosphate hydro-lyase, EC 4.2.1.19
   D-erythro-1-(Imidazol-4-yl)glycerol 3-phosphate → 3-(Imidazol-4-yl)-2-oxopropyl phosphate + H2O  (cytoplasm)
   Genes: PROKKA_01409

170. 1-(5'-Phosphoribosyl)-5-amino-4-(N-succinocarboxamide)-imidazole AMP-lyase, EC 4.3.2.2
   1-(5'-Phosphoribosyl)-5-amino-4-(N-succinocarboxamide)-imidazole ⇌ 1-(5'-Phosphoribosyl)-5-amino-4-imidazolecarboxamide + Fumarate  (cytoplasm)
   Genes: PROKKA_02130

171. 5-Phosphoribosylamine:diphosphate phospho-alpha-D-ribosyltransferase (glutamate-amidating), EC 2.4.2.14
   5-Phospho-alpha-D-ribose 1-diphosphate + L-Glutamine + H2O → 5-Phosphoribosylamine + Diphosphate + L-Glutamate  (cytoplasm)
   Genes: PROKKA_02373

172. 5-Phospho-D-ribosylamine:glycine ligase (ADP-forming), EC 6.3.4.13
   5-Phosphoribosylamine + ATP + Glycine → 5'-Phosphoribosylglycinamide + ADP + Orthophosphate  (cytoplasm)
   Genes: PROKKA_02454

173. 10-Formyltetrahydrofolate:5'-phosphoribosylglycinamide formyltransferase, EC 2.1.2.2
   5'-Phosphoribosylglycinamide + 10-Formyltetrahydrofolate → 5'-Phosphoribosyl-N-formylglycinamide + Tetrahydrofolate  (cytoplasm)
   Genes: PROKKA_01997 or PROKKA_03202

174. 5'-Phosphoribosylformylglycinamide:L-glutamine amido-ligase (ADP-forming), EC 6.3.5.3
   5'-Phosphoribosyl-N-formylglycinamide + ATP + L-Glutamine + H2O → 2-(Formamido)-N1-(5'-phosphoribosyl)acetamidine + L-Glutamate + ADP + Orthophosphate  (cytoplasm)
   Genes: PROKKA_02019

175. 2-(Formamido)-N1-(5-phosphoribosyl)acetamidine cyclo-ligase (ADP-forming), EC 6.3.3.1
   2-(Formamido)-N1-(5'-phosphoribosyl)acetamidine + ATP → Aminoimidazole ribotide + ADP + Orthophosphate  (cytoplasm)
   Genes: PROKKA_01998

176. phosphoribosylglycinamide formyltransferase, EC 2.1.2.2
   5'-Phosphoribosylglycinamide + 5,10-Methenyltetrahydrofolate + H2O → 5'-Phosphoribosyl-N-formylglycinamide + Tetrahydrofolate  (cytoplasm)
   Genes: PROKKA_01997 or PROKKA_03202

177. N-(5-Phospho-D-ribosyl)anthranilate:pyrophosphate phosphoribosyl-transferase, EC 2.4.2.18
   Anthranilate + 5-Phospho-alpha-D-ribose 1-diphosphate → Diphosphate + N-(5-Phospho-D-ribosyl)anthranilate  (cytoplasm)
   Genes: PROKKA_02192

178. N-(5-Phospho-beta-D-ribosyl)anthranilate ketol-isomerase, EC 5.3.1.24
   N-(5-Phospho-D-ribosyl)anthranilate → 1-(2-Carboxyphenylamino)-1-deoxy-D-ribulose 5-phosphate  (cytoplasm)
   Genes: PROKKA_01729

179. 1-(2-Carboxyphenylamino)-1-deoxy-D-ribulose-5-phosphate carboxy-lyase(cyclizing), EC 4.1.1.48
   1-(2-Carboxyphenylamino)-1-deoxy-D-ribulose 5-phosphate → CO2 + Indoleglycerol phosphate + H2O  (cytoplasm)
   Genes: PROKKA_02191

180. (1S,2R)-1-C-(indol-3-yl)glycerol 3-phosphate D-glyceraldehyde-3-phosphate-lyase, EC 4.1.2.8, 4.2.1.20
   Indole + D-Glyceraldehyde 3-phosphate ⇌ Indoleglycerol phosphate  (cytoplasm)
   Genes: PROKKA_01723

181. IMP:diphosphate phospho-D-ribosyltransferase, EC 2.4.2.8
   Hypoxanthine + 5-Phospho-alpha-D-ribose 1-diphosphate → Diphosphate + IMP  (cytoplasm)
   Genes: PROKKA_01161

182. IMP:L-aspartate ligase (GDP-forming), EC 6.3.4.4
   IMP + GTP + L-Aspartate → N6-(1,2-Dicarboxyethyl)-AMP + GDP + Orthophosphate  (cytoplasm)
   Genes: PROKKA_03431

183. N6-(1,2-dicarboxyethyl)AMP AMP-lyase (fumarate-forming), EC 4.3.2.2
   N6-(1,2-Dicarboxyethyl)-AMP → Fumarate + AMP  (cytoplasm)
   Genes: PROKKA_02130

184. nicotinamide-D-ribonucleotide:diphosphate phospho-alpha-D-ribosyltransferase, EC 2.4.2.12
   Diphosphate + Nicotinamide D-ribonucleotide ⇌ 5-Phospho-alpha-D-ribose 1-diphosphate + Nicotinamide  (cytoplasm)
   Genes: PROKKA_02851

185. Orotidine-5'-phosphate:diphosphate phospho-alpha-D-ribosyl-transferase, EC 2.4.2.10
   Orotate + 5-Phospho-alpha-D-ribose 1-diphosphate → Diphosphate + Orotidine 5'-phosphate  (cytoplasm)
   Genes: PROKKA_01240

186. orotidine-5'-phosphate carboxy-lyase (UMP-forming), EC 4.1.1.23
   Orotidine 5'-phosphate → CO2 + UMP  (cytoplasm)
   Genes: PROKKA_03082

187. XMP:pyrophosphate phosphoribosyltransferase, EC 2.4.2.8, 2.4.2.22
   Xanthine + 5-Phospho-alpha-D-ribose 1-diphosphate → Diphosphate + Xanthosine 5'-phosphate  (cytoplasm)
   Genes: PROKKA_01161 or PROKKA_01614

188. xanthosine 5'-phosphate phosphohydrolase, EC 3.1.3.5
   Xanthosine 5'-phosphate + H2O → Xanthosine + Orthophosphate  (cytoplasm)
   Genes: PROKKA_02917 or PROKKA_02138 or PROKKA_02874

189. Nicotinamide amidohydrolase, EC 3.5.1.19
   Nicotinamide + H2O → Nicotinate + Ammonia  (cytoplasm)
   Genes: PROKKA_01317

190. Guanine aminohydrolase, EC 3.5.4.3
   Guanine + H2O ⇌ Xanthine + Ammonia  (cytoplasm)
   Genes: PROKKA_03643 or PROKKA_01159

191. Hypoxanthine:NAD+ oxidoreductase, EC 1.17.1.4
   Hypoxanthine + NAD+ ⇌ Xanthine + NADH + H+  (cytoplasm)
   Genes: PROKKA_02187 and PROKKA_02188

192. xanthine:NAD+ oxidoreductase, EC 1.17.1.4
   Xanthine + NAD+ + H2O ⇌ Urate + NADH + H+  (cytoplasm)
   Genes: PROKKA_02187 and PROKKA_02188

193. sedoheptulose-7-phosphate:D-glyceraldehyde-3-phosphate glycolaldehyde transferase, EC 2.2.1.1
   D-Ribose 5-phosphate + D-Xylulose 5-phosphate ⇌ D-Glyceraldehyde 3-phosphate + Sedoheptulose 7-phosphate  (cytoplasm)
   Genes: PROKKA_03138 or (PROKKA_00233 and PROKKA_00232)

194. sedoheptulose-7-phosphate:D-glyceraldehyde-3-phosphate glyceronetransferase, EC 2.2.1.2
   D-Glyceraldehyde 3-phosphate + Sedoheptulose 7-phosphate ⇌ D-Erythrose 4-phosphate + beta-D-Fructose 6-phosphate  (cytoplasm)
   Genes: PROKKA_02584

195. D-Erythrose 4-phosphate:NAD+ oxidoreductase, EC 1.2.1.72
   D-Erythrose 4-phosphate + NAD+ + H2O → 4-Phospho-D-erythronate + NADH + H+  (cytoplasm)
   Genes: PROKKA_03429

196. 4-phospho-D-erythronate:NAD+ 2-oxidoreductase, EC 1.1.1.290
   4-Phospho-D-erythronate + NAD+ ⇌ 2-Oxo-3-hydroxy-4-phosphobutanoate + NADH + H+  (cytoplasm)
   Genes: PROKKA_01963

197. beta-D-Fructose 6-phosphate:D-glyceraldehyde-3-phosphate glycolaldehyde transferase, EC 2.2.1.1
   D-Xylulose 5-phosphate + D-Erythrose 4-phosphate ⇌ beta-D-Fructose 6-phosphate + D-Glyceraldehyde 3-phosphate  (cytoplasm)
   Genes: PROKKA_03138 or (PROKKA_00233 and PROKKA_00232)

198. D-mannose-6-phosphate aldose-ketose-isomerase, EC 5.3.1.8
   D-Mannose 6-phosphate ⇌ beta-D-Fructose 6-phosphate  (cytoplasm)

199. alpha-D-Glucose 6-phosphate ketol-isomerase, EC 5.3.1.9
   alpha-D-Glucose 6-phosphate ⇌ beta-D-Fructose 6-phosphate  (cytoplasm)
   Genes: PROKKA_01040

200. beta-D-Glucose 6-phosphate ketol-isomerase, EC 5.3.1.9
   beta-D-Glucose 6-phosphate ⇌ beta-D-Fructose 6-phosphate  (cytoplasm)
   Genes: PROKKA_01040

201. HCO3:L-glutamine amido-ligase (ADP-forming, carbamate-phosphorylating), EC 6.3.5.5
   L-Glutamine + 2 ATP + HCO3- + H2O → L-Glutamate + Carbamoyl phosphate + 2 ADP + Orthophosphate  (cytoplasm)
   Genes: PROKKA_01911 and PROKKA_01912

202. carbamoyl-phosphate:L-aspartate carbamoyltransferase, EC 2.1.3.2
   Carbamoyl phosphate + L-Aspartate → N-Carbamoyl-L-aspartate + Orthophosphate  (cytoplasm)
   Genes: PROKKA_03444

203. (S)-dihydroorotate amidohydrolase, EC 3.5.2.3
   N-Carbamoyl-L-aspartate ⇌ (S)-Dihydroorotate + H2O  (cytoplasm)
   Genes: PROKKA_03445 or PROKKA_00035

204. L-Aspartate:L-glutamine amido-ligase (AMP-forming), EC 6.3.5.4
   L-Aspartate + ATP + L-Glutamine + H2O → L-Glutamate + L-Asparagine + AMP + Diphosphate  (cytoplasm)

205. L-Asparagine amidohydrolase, EC 3.5.1.1, 3.5.1.38, 3.5.5.4
   L-Asparagine + H2O → L-Aspartate + Ammonia  (cytoplasm)
   Genes: PROKKA_00703 or PROKKA_03211

206. L-Aspartic acid:oxygen oxidoreductase (deaminating), EC 1.4.3.2, 1.4.3.16
   L-Aspartate + Oxygen + H2O → Oxaloacetate + Ammonia + Hydrogen peroxide  (cytoplasm)
   Genes: PROKKA_02043

207. (S)-malate:NAD+ oxidoreductase, EC 1.1.1.37, 1.1.1.299
   (S)-Malate + NAD+ ⇌ NADH + Oxaloacetate + H+  (cytoplasm)
   Genes: PROKKA_01623

208. GTP:oxaloacetate carboxy-lyase (adding GTP;phosphoenolpyruvate-forming), EC 4.1.1.32
   GTP + Oxaloacetate → GDP + Phosphoenolpyruvate + CO2  (cytoplasm)
   Genes: PROKKA_01931

209. phosphoenolpyruvate:D-arabinose-5-phosphate C-(1-carboxyvinyl)transferase (phosphate-hydrolysing, 2-carboxy-2-oxoethyl-forming), EC 2.5.1.55
   Phosphoenolpyruvate + D-Arabinose 5-phosphate + H2O → 3-Deoxy-D-manno-octulosonate 8-phosphate + Orthophosphate  (cytoplasm)
   Genes: PROKKA_02735

210. 3-Deoxy-D-manno-octulosonate-8-phosphate 8-phosphohydrolase, EC 3.1.3.45
   3-Deoxy-D-manno-octulosonate 8-phosphate + H2O → 3-Deoxy-D-manno-octulosonate + Orthophosphate  (cytoplasm)
   Genes: PROKKA_03557

211. CTP:3-deoxy-D-manno-octulosonate cytidylyltransferase, EC 2.7.7.38
   3-Deoxy-D-manno-octulosonate + CTP → Diphosphate + CMP-3-deoxy-D-manno-octulosonate  (cytoplasm)
   Genes: PROKKA_03100

212. CMP-3-deoxy-D-manno-oct-2-ulosonate:lipid IVA 3-deoxy-D-manno-oct-2-ulosonate transferase, EC 2.4.99.12
   2,3,2'3'-Tetrakis(3-hydroxytetradecanoyl)-D-glucosaminyl-1,6-beta-D-glucosamine 1,4'-bisphosphate + CMP-3-deoxy-D-manno-octulosonate → 3-Deoxy-D-manno-octulosonyl-lipid IV(A) + CMP  (cytoplasm)
   Genes: PROKKA_01212

213. CMP-3-deoxy-D-manno-oct-2-ulosonate:(KDO)-lipid IVA 3-deoxy-D-manno-oct-2-ulosonate transferase, EC 2.4.99.13
   3-Deoxy-D-manno-octulosonyl-lipid IV(A) + CMP-3-deoxy-D-manno-octulosonate → Di[3-deoxy-D-manno-octulosonyl]-lipid IV(A) + CMP  (cytoplasm)
   Genes: PROKKA_01212

214. ITP:oxaloacetate carboxy-lyase (adding ITP; phosphoenolpyruvate-forming), EC 4.1.1.32
   ITP + Oxaloacetate → IDP + Phosphoenolpyruvate + CO2  (cytoplasm)
   Genes: PROKKA_01931

215. ATP:L-aspartate 4-phosphotransferase, EC 2.7.2.4
   L-Aspartate + ATP → ADP + 4-Phospho-L-aspartate  (cytoplasm)
   Genes: PROKKA_03367

216. L-Aspartate-4-semialdehyde:NADP+ oxidoreductase (phosphorylating), EC 1.2.1.11
   4-Phospho-L-aspartate + NADPH → NADP+ + Orthophosphate + L-Aspartate 4-semialdehyde  (cytoplasm)
   Genes: PROKKA_00700

217. L-Homoserine:NAD+ oxidoreductase, EC 1.1.1.3
   L-Aspartate 4-semialdehyde + NADH + H+ → L-Homoserine + NAD+  (cytoplasm)
   Genes: PROKKA_02968 or PROKKA_00885

218. ATP:L-homoserine O-phosphotransferase, EC 2.7.1.39
   L-Homoserine + ATP → ADP + O-Phospho-L-homoserine  (cytoplasm)
   Genes: PROKKA_01400 or PROKKA_01819

219. O-phospho-L-homoserine phosphate-lyase (adding water;L-threonine-forming), EC 4.2.3.1
   O-Phospho-L-homoserine + H2O → L-Threonine + Orthophosphate  (cytoplasm)
   Genes: PROKKA_00886

220. L-threonine ammonia-lyase (2-oxobutanoate-forming), EC 4.3.1.19
   L-Threonine → 2-Oxobutanoate + Ammonia  (cytoplasm)
   Genes: PROKKA_02158 or PROKKA_01802 or PROKKA_02716

221. Acetyl-CoA:L-homoserine O-acetyltransferase, EC 2.3.1.31
   Acetyl-CoA + L-Homoserine → CoA + O-Acetyl-L-homoserine  (cytoplasm)
   Genes: PROKKA_00645

222. L-Homoserine:NADP+ oxidoreductase, EC 1.1.1.3
   L-Aspartate 4-semialdehyde + NADPH + H+ → NADP+ + L-Homoserine  (cytoplasm)
   Genes: PROKKA_02968 or PROKKA_00885

223. L-aspartate:oxygen oxidoreductase, EC 1.4.3.16
   L-Aspartate + Oxygen → Iminoaspartate + Hydrogen peroxide  (cytoplasm)
   Genes: PROKKA_02043

224. L-Aspartate 1-carboxy-lyase (beta-alanine-forming), EC 4.1.1.11, 4.1.1.15
   L-Aspartate → beta-Alanine + CO2  (cytoplasm)
   Genes: PROKKA_00369

225. (R)-Pantoate:beta-alanine ligase (AMP-forming), EC 6.3.2.1
   (R)-Pantoate + beta-Alanine + ATP → AMP + Diphosphate + Pantothenate  (cytoplasm)
   Genes: PROKKA_00556

226. ATP:pantothenate 4'-phosphotransferase, EC 2.7.1.33
   Pantothenate + ATP → ADP + D-4'-Phosphopantothenate  (cytoplasm)
   Genes: PROKKA_00401

227. L-Aspartate ammonia-lyase (fumarate-forming), EC 4.3.1.1
   L-Aspartate → Fumarate + Ammonia  (cytoplasm)
   Genes: PROKKA_02952

228. 1-(5-Phosphoribosyl)-5-amino-4-carboxyimidazole:L-aspartate ligase (ADP-forming), EC 6.3.2.6
   1-(5-Phospho-D-ribosyl)-5-amino-4-imidazolecarboxylate + ATP + L-Aspartate → 1-(5'-Phosphoribosyl)-5-amino-4-(N-succinocarboxamide)-imidazole + ADP + Orthophosphate  (cytoplasm)
   Genes: PROKKA_01320

229. L-aspartate:NADP+ oxidoreductase (deaminating), EC 1.4.1.21
   L-Aspartate + NADP+ → Iminoaspartate + NADPH + H+  (cytoplasm)
   Genes: PROKKA_00218

230. L-aspartate:NAD+ oxidoreductase (deaminating), EC 1.4.1.21
   L-Aspartate + NAD+ → Iminoaspartate + NADH + H+  (cytoplasm)
   Genes: PROKKA_00218

231. Chorismate pyruvate-lyase (amino-accepting), EC 4.1.3.27
   Chorismate + L-Glutamine → L-Glutamate + Pyruvate + Anthranilate  (cytoplasm)
   Genes: PROKKA_02195 or PROKKA_00852

232. L-Glutamine:tRNA(Gln) ligase (AMP-forming), EC 6.1.1.18
   ATP + L-Glutamine + tRNA(Gln) → AMP + Diphosphate + Glutaminyl-tRNA  (cytoplasm)
   Genes: PROKKA_02536

233. 5,6,7,8-Tetrahydrofolate:NADP+ oxidoreductase, EC 1.5.1.3
   Dihydrofolate + NADPH + H+ → NADP+ + Tetrahydrofolate  (cytoplasm)
   Genes: PROKKA_00670

234. 5,10-Methylenetetrahydrofolate:dUMP C-methyltransferase, EC 2.1.1.45
   Dihydrofolate + dTMP ⇌ dUMP + 5,10-Methylenetetrahydrofolate  (cytoplasm)
   Genes: PROKKA_00669

235. 5,10-methylenetetrahydrofolate:NADP+ oxidoreductase, EC 1.5.1.5
   5,10-Methylenetetrahydrofolate + NADP+ ⇌ 5,10-Methenyltetrahydrofolate + NADPH  (cytoplasm)
   Genes: PROKKA_01925

236. 5,10-Methenyltetrahydrofolate 5-hydrolase (decyclizing), EC 3.5.4.9
   5,10-Methenyltetrahydrofolate + H2O → 10-Formyltetrahydrofolate + H+  (cytoplasm)
   Genes: PROKKA_01925

237. 5-Formyltetrahydrofolate cyclo-ligase (ADP-forming), EC 6.3.3.2
   ATP + H+ + Folinic acid ⇌ ADP + Orthophosphate + 5,10-Methenyltetrahydrofolate  (cytoplasm)
   Genes: PROKKA_00295

238. 5-methyltetrahydrofolate:NADP+ oxidoreductase, EC 1.5.1.20
   5,10-Methylenetetrahydrofolate + NADPH → 5-Methyltetrahydrofolate + NADP+  (cytoplasm)
   Genes: PROKKA_02214 or PROKKA_02853

239. 5,10-Methylenetetrahydrofolate:3-methyl-2-oxobutanoate hydroxymethyltransferase, EC 2.1.2.11
   3-Methyl-2-oxobutanoic acid + 5,10-Methylenetetrahydrofolate → 2-Dehydropantoate + Tetrahydrofolate  (cytoplasm)
   Genes: PROKKA_00557

240. (R)-Pantoate:NADP+ 2-oxidoreductase, EC 1.1.1.169
   2-Dehydropantoate + NADPH + H+ → NADP+ + (R)-Pantoate  (cytoplasm)

241. ATP:dUMP phosphotransferase, EC 2.7.4.4, 2.7.4.9
   ATP + dUMP ⇌ ADP + dUDP  (cytoplasm)
   Genes: PROKKA_02041

242. ATP:dUDP phosphotransferase, EC 2.7.4.6
   dUDP + ATP ⇌ dUTP + ADP  (cytoplasm)
   Genes: PROKKA_00620

243. dUTP nucleotidohydrolase, EC 3.6.1.19, 3.6.1.23
   dUTP + H2O → dUMP + Diphosphate  (cytoplasm)
   Genes: PROKKA_00561 or PROKKA_00113

244. isocitrate glyoxylate-lyase (succinate-forming), EC 4.1.3.1
   Isocitrate → Succinate + Glyoxylate  (cytoplasm)
   Genes: PROKKA_00270

245. acetyl-CoA:glyoxylate C-acetyltransferase (thioester-hydrolysing, carboxymethyl-forming), EC 2.3.3.9
   Acetyl-CoA + Glyoxylate + H2O → (S)-Malate + CoA  (cytoplasm)
   Genes: PROKKA_03077

246. (S)-Malate:NADP+ oxidoreductase(oxaloacetate-decarboxylating), EC 1.1.1.40
   (S)-Malate + NADP+ → Pyruvate + CO2 + NADPH + H+  (cytoplasm)
   Genes: PROKKA_00964 or PROKKA_02211

247. Acetyl-CoA:carbon-dioxide ligase (ADP-forming), EC 6.4.1.2
   Acetyl-CoA + ATP + HCO3- → Malonyl-CoA + ADP + Orthophosphate  (cytoplasm)
   Genes: (PROKKA_02610 or PROKKA_01722 or PROKKA_02609 or PROKKA_00534) and (PROKKA_03741 or PROKKA_02609 or PROKKA_03601)

248. acetyl-CoA:3-methyl-2-oxobutanoate C-acetyltransferase (thioester-hydrolysing, carboxymethyl-forming), EC 2.3.3.13
   alpha-Isopropylmalate + CoA ⇌ Acetyl-CoA + 3-Methyl-2-oxobutanoic acid + H2O  (cytoplasm)
   Genes: PROKKA_00644

249. hydrogen-sulfide:NADP+ oxidoreductase, EC 1.8.1.2
   Sulfite + 3 NADPH + 3 H+ → Hydrogen sulfide + 3 NADP+ + 3 H2O  (cytoplasm)
   Genes: PROKKA_01702 or PROKKA_01794

250. ATP:N-acetyl-L-glutamate 5-phosphotransferase, EC 2.7.2.8
   N-Acetyl-L-glutamate + ATP → ADP + N-Acetyl-L-glutamate 5-phosphate  (cytoplasm)
   Genes: PROKKA_00115

251. N-acetyl-L-glutamate-5-semialdehyde:NADP+ 5-oxidoreductase (phosphrylating), EC 1.2.1.38
   N-Acetyl-L-glutamate 5-phosphate + NADPH + H2O → NADP+ + Orthophosphate + N-Acetyl-L-glutamate 5-semialdehyde  (cytoplasm)
   Genes: PROKKA_02720

252. succinate-semialdehyde:NAD+ oxidoreductase, EC 1.2.1.16, 1.2.1.24
   Succinate semialdehyde + NAD+ + H2O → Succinate + NADH + H+  (cytoplasm)
   Genes: PROKKA_03704 or PROKKA_01365 or PROKKA_00083

253. succinate-semialdehyde:NADP+ oxidoreductase, EC 1.2.1.16, 1.2.1.79
   Succinate semialdehyde + NADP+ + H2O → Succinate + NADPH + H+  (cytoplasm)
   Genes: PROKKA_03704 or PROKKA_01365 or PROKKA_00083

Subsystem: Metabolic pathways